pitavastatin
Homo sapiens, Comparative Toxicogenomics Database, MeSH C108475

Pitavastatin results in increased expression of mRNA:
- ABCA1, PPARA, PPARD (PMID 21554872)
- BBC3 (PMID 37956312)
- PON1 (PMID 15690306)

Pitavastatin results in increased expression of protein:
- ATF4, BBC3, PMAIP1 (PMID 37956312)

Pitavastatin results in increased activity of protein:
- CASP3, CASP9 (PMID 38053498)

Pitavastatin results in decreased activity of protein:
- ABCB11 (PMID 24014644)

Pitavastatin results in increased cleavage of protein:
- PARP1 (PMID 37956312)

Pitavastatin results in decreased expression of protein alternative form:
- RAP1A (PMID 37956312)

Pitavastatin results in decreased prenylation of protein:
- RAP1A (PMID 37956312)

Interactions in context:
- GW 6471 inhibits the reaction [pitavastatin results in increased expression of ABCA1 mRNA] (PMID 21554872)
- PPARA protein affects the reaction [pitavastatin results in increased expression of ABCA1 mRNA] (PMID 21554872)
- ABCB1 protein affects the transport of pitavastatin (PMID 15955871)
- pitavastatin inhibits the reaction [ABCB11 protein affects the import of Taurocholic Acid] (PMID 15901796)
- pitavastatin inhibits the reaction [ABCB11 protein results in increased transport of Taurocholic Acid] (PMID 24014644)
- ABCC2 protein affects the transport of pitavastatin (PMID 15955871)
- ABCC2 protein binds to and results in increased uptake of pitavastatin analog (PMID 23562342)
- pitavastatin analog inhibits the reaction [ABCC2 protein binds to and results in increased uptake of 5(6)-carboxy-2',7'-dichlorofluorescein] (PMID 23562342)
- ABCG2 protein affects the transport of pitavastatin (PMID 15955871)
- EIF2AK3 protein affects the reaction [pitavastatin results in increased expression of ATF4 protein] (PMID 37956312)
- BBC3 protein affects the susceptibility to pitavastatin (PMID 37956312)
- BBC3 protein affects the susceptibility to [S63845 co-treated with pitavastatin] (PMID 37956312)
- BBC3 protein affects the susceptibility to [venetoclax co-treated with pitavastatin] (PMID 37956312)
- [pitavastatin co-treated with Cisplatin] results in decreased activity of CASP8 protein (PMID 38053498)
- 2-(4-chlorophenoxy)-N-(4-(2-(4-chlorophenoxy)acetamido)cyclohexyl)acetamide inhibits the reaction [pitavastatin results in increased expression of PMAIP1 protein] (PMID 37956312)
- farnesyl pyrophosphate inhibits the reaction [pitavastatin results in increased expression of PON1 mRNA] (PMID 15690306)
- Mevalonic Acid inhibits the reaction [pitavastatin results in increased expression of PON1 mRNA] (PMID 15690306)
- Plicamycin inhibits the reaction [pitavastatin results in increased expression of PON1 mRNA] (PMID 15690306)
- pitavastatin promotes the reaction [Bezafibrate results in increased activity of [PPARA protein binds to RXRA protein]] (PMID 11779144)
- Chloroquine inhibits the reaction [SLCO1B1 protein results in increased import of pitavastatin] (PMID 26750564)
- Rifampin inhibits the reaction [SLCO1B1 protein results in increased uptake of and results in increased susceptibility to pitavastatin] (PMID 23564645)
- SLCO1B1 protein affects the transport of pitavastatin (PMID 15955871)
- SLCO1B1 protein results in increased import of pitavastatin (PMID 26750564)
- SLCO1B1 protein results in increased uptake of and results in increased susceptibility to pitavastatin (PMID 23564645)
- SLCO1B1 protein results in increased uptake of pitavastatin (PMID 34958783)
- wilforgine inhibits the reaction [SLCO1B1 protein results in increased uptake of pitavastatin] (PMID 34958783)
- wilforine inhibits the reaction [SLCO1B1 protein results in increased uptake of pitavastatin] (PMID 34958783)

Effects on cell and tissue processes:
- 2-(4-chlorophenoxy)-N-(4-(2-(4-chlorophenoxy)acetamido)cyclohexyl)acetamide inhibits the reaction [[venetoclax co-treated with pitavastatin] results in decreased cellular metabolic process], in Plasma Cells, Cell Line, Tumor (PMID 37956312)
- Dexamethasone promotes the reaction [[S63845 results in increased susceptibility to pitavastatin] which results in decreased cellular metabolic process], in Plasma Cells, Cell Line, Tumor (PMID 37956312)
- Dexamethasone promotes the reaction [[venetoclax results in increased susceptibility to pitavastatin] which results in decreased cellular metabolic process], in Plasma Cells, Cell Line, Tumor (PMID 37956312)
- EIF2AK3 protein affects the reaction [[venetoclax co-treated with pitavastatin] results in decreased cellular metabolic process], in Plasma Cells, Cell Line, Tumor (PMID 37956312)
- NR3C1 protein affects the reaction [Dexamethasone promotes the reaction [[S63845 results in increased susceptibility to pitavastatin] which results in decreased cellular metabolic process]], in Plasma Cells, Cell Line, Tumor (PMID 37956312)
- NR3C1 protein affects the reaction [Dexamethasone promotes the reaction [[venetoclax results in increased susceptibility to pitavastatin] which results in decreased cellular metabolic process]], in Plasma Cells, Cell Line, Tumor (PMID 37956312)
- pitavastatin results in decreased cellular metabolic process, in Plasma Cells, Tumor Cells, Cultured (PMID 37956312)
- [S63845 results in increased susceptibility to pitavastatin] which results in decreased cellular metabolic process, in Plasma Cells, Cell Line, Tumor (PMID 37956312)
- [venetoclax co-treated with pitavastatin] results in decreased cellular metabolic process, in Plasma Cells, Tumor Cells, Cultured (PMID 37956312)
- [venetoclax co-treated with pitavastatin] results in decreased cellular metabolic process, in Plasma Cells, Cell Line, Tumor (PMID 37956312)
- [venetoclax results in increased susceptibility to pitavastatin] which results in decreased cellular metabolic process, in Plasma Cells, Cell Line, Tumor (PMID 37956312)
- pitavastatin results in decreased glucose catabolic process, in Hep G2 Cells (PMID 26616219)
- [pitavastatin co-treated with Cisplatin] results in increased positive regulation of apoptotic process, in HeLa Cells (PMID 38053498)
- pitavastatin results in increased positive regulation of reactive oxygen species biosynthetic process, in HeLa Cells (PMID 38053498)
- pitavastatin results in decreased protein geranylgeranylation, in Plasma Cells, Cell Line, Tumor (PMID 37956312)
- [pitavastatin co-treated with Cisplatin] results in increased regulation of mitotic cell cycle phase transition, in HeLa Cells (PMID 38053498)
- 2-(4-chlorophenoxy)-N-(4-(2-(4-chlorophenoxy)acetamido)cyclohexyl)acetamide inhibits the reaction [pitavastatin results in decreased translation], in Plasma Cells, Cell Line, Tumor (PMID 37956312)
- pitavastatin results in decreased translation, in Plasma Cells, Cell Line, Tumor (PMID 37956312)
